Organism: Burkholderia ambifaria (strain MC40-6)

Sub-pathway: 7,8-dihydroneopterin triphosphate from GTP
Step 1 of 1: GTP cyclohydrolase FolE2, gene folE2 (BamMC406_3777), UniProt B1Z1G3, EC 3.5.4.16
  GTP + H2O = 7,8-dihydroneopterin 3'-triphosphate + formate + H(+) [RHEA:17473]
  Evidence for the pathway: by sequence model

Pathway: 7,8-dihydroneopterin triphosphate biosynthesis (cofactor biosynthesis) in Burkholderia ambifaria (strain MC40-6).
